One subsystem of Herrgård2008_MetabolicNetwork_Yeast (BioModels MODEL0072364382), a genome-scale metabolic model of Saccharomyces cerevisiae: 4 reactions.

1. anthranilate synthase, EC 4.1.3.27
   chorismate + L-Glutamine ⇌ Anthranilate + L-Glutamate + H+ + Pyruvate  (cytoplasm)
   Evidence: PMID 8001582

2. glutamine-fructose-6-phosphate transaminase, EC 2.6.1.16
   D-Fructose 6-phosphate + L-Glutamine ⇌ D-Glucosamine 6-phosphate + L-Glutamate  (cytoplasm)
   Evidence: PMID 2656689

3. glutamine synthetase, EC 6.3.1.2
   ATP + L-Glutamate + Ammonium ⇌ ADP + L-Glutamine + H+ + Phosphate  (cytoplasm)
   Evidence: PMID 9611819

4. glutaminase
   L-Glutamine + H2O ⇌ L-Glutamate + Ammonium  (cytoplasm)
   Evidence: PMID 3309138

Subsystem: Glutamine Metabolism